A KEGG ortholog group

This ortholog is protein windpipe.
KEGG ortholog K28019
Symbol: WDP

## Genes in model organisms
Drosophila melanogaster (fruit fly): wdp
